Possible Homo sapiens genes, matched automatically to the figure's text: PRKAA2, PRKAA1, AKT1, PRKAG1, PRKAG3, LARGE1, SLC2A4, AKT2, PRKAG2, PRKAB1, PRKAB2, AKT3

Caption: Hypothesized model showing the effect of GPEP on lipogenesis in adipocytes. GPEP induces differentiation of preadipocytes by activating both PPARγ and PI3K signaling pathways. Activation of PPARγ induces both glucose uptake and lipogenesis. Activation of PI3K signaling pathway by GPEP results in phosphorylation and activation of PKB/AKT protein that causes translocation of GLUT4 protein to plasma membrane. Then, GLUT4 facilitates glucose uptake in adipocytes. On the other hand, GPEP, by activating AMPK through phosphorylation, may help prevent adipocyte hypertrophy. As the main energy sensor inside the cell, AMPK induces lipolysis, thereby, preventing progression of small functional adipocytes to dysfunctional large adipocytes. Optimum health of adipocytes can be achieved by inducing adipocyte differentiation while preventing adipocyte hypertrophy. Functional small adipocytes can maintain energy balance by fat turnoverAMPK: AMP-activated protein kinase; GPEP: grape powder extracted polyphenols; p-: phosphorylated; PI3K: phosphatidyl-inositol 3 kinase; PKB: protein kinase B; PPARγ: peroxisome proliferator-activated receptor γ; PKB/Akt: protein kinase B/Akt. → based on cited references, hypothesized
Paper: Original Research: Polyphenols extracted from grape powder induce lipogenesis and glucose uptake during differentiation of murine preadipocytes. Sheida Torabi, et al. Exp Biol Med (Maywood). 2016 Oct;241(16):1776-1785. PMC5027932, Figure 6
Pathway figure: Hypothesized model showing the effect of GPEP on lipogenesis in adipocytes
